Pathway figure: Proposed model showing that apigenin promotes pigmentation through the c-KIT/Raf-1/MAPK/CREB signaling pathway
Paper: Apigenin promotes melanogenesis and melanosome transport through the c-KIT/Raf-1/MAPK/CREB pathway in HEMCs. Jinpeng Lv, et al. Front Pharmacol. 2025;16(NA). PMC12066314, F9
Text mining of the figure suggests these Homo sapiens genes: IRS1, RAB27A, CDC42, GRB2, MLPH, CRTC1, MITF

Caption: A proposed model showing that apigenin promotes pigmentation through the c-KIT/Raf-1/MAPK/CREB signaling pathway. Apigenin activates the c-KIT receptor, leading to phosphorylation of Raf-1. Once activated, Raf-1 phosphorylates and activates MAPK, resulting in CREB phosphorylation and subsequent nuclear translocation of CRTCs. Phosphorylated CREB, in association with CRTCs, promotes MITF transcription, which in turn induces the expression of Tyrosinase, Rab27a, and Cdc42. This cascade of events drives melanosome maturation and transport. Tyrosinase, TRP-1, and TRP-2 are key regulators of melanosome maturation. Cdc42 facilitates dendrite extension and filopodia formation, while Rab27a interacts with its effectors, Mlph and Myosin Va, to regulate actin-dependent melanosome transport and anchoring to the plasma membrane. c-KIT, cellular-KIT; Raf-1, rapidly accelerated fibrosarcoma-1; MAPK, mitogen-activated protein kinase; CRTC, CREB-regulated co-activator; CREB, cAMP response element-binding protein; MITF, Melanocytes inducing transcription factor; Cdc42, cell division cycle 42; Rab27a, Ras-related protein Rab-27a; TRP-1, tyrosinase-related protein-1; TRP-2, tyrosinase-related protein-2
